Relations of Homo sapiens androsterone sulfate in Recon X, through Pathway Commons
These relations were computed from reaction records, so a cited paper may support only one of the underlying steps.

androsterone sulfate is produced from androsterone [PMID 2969800]; sulfate [PMID 2969800].
androsterone sulfate is used to produce androsterone [PMID 2969800]; sulfate [PMID 2969800].